iEC1372_W3110: Glutamate metabolism
Organism: Escherichia coli str. K-12 substr. W3110
6 reactions and 11 genes.
The model file names no subsystems; reactions are grouped by the subsystem or pathway that their identifiers have in BiGG, VMH, KEGG or MetaCyc, so a group may be only a fragment of its pathway.

reaction | equation | compartment | EC | gene rule | PMID
Glutaminase | L-Glutamine + H2O => L-Glutamate + Ammonium | periplasm | 6.3.5.2, 4.3.3.6, 6.3.5.5, 1.4.7.1, 6.3.5.4, 3.5.1.2, 6.3.4.2, 1.4.1.13, 3.5.1.38 | ansB [Y7U_RS15340] | -
Glutamate synthase (NADPH) | 2-Oxoglutarate + L-Glutamine + H+ + NADPH => 2 L-Glutamate + NADP+ | cytosol | 1.4.1.13 | gltB [Y7U_RS16635] and Y7U_RS16640 | -
Glutamine synthetase | ATP + L-Glutamate + Ammonium => ADP + L-Glutamine + H+ + Phosphate | cytosol | 6.3.1.2 | glnA [Y7U_RS17710] or Y7U_RS06810 | -
Glutaminase | L-Glutamine + H2O => L-Glutamate + Ammonium | cytosol | 6.3.5.2, 4.3.3.6, 6.3.5.5, 1.4.7.1, 6.3.5.4, 3.5.1.2, 6.3.4.2, 1.4.1.13, 3.5.1.38 | pabB [Y7U_RS09495] or Y7U_RS02495 or Y7U_RS08005 | -
Glutamate Decarboxylase | L-Glutamate + H+ => 4-Aminobutanoate + CO2 | cytosol | 4.1.1.15 | Y7U_RS19585 or Y7U_RS07840 | -
Glutamate dehydrogenase (NADP) | L-Glutamate + H2O + NADP+ <=> 2-Oxoglutarate + H+ + NADPH + Ammonium | cytosol | 1.4.1.13, 1.4.1.3, 1.4.1.4 | Y7U_RS09225 | -